7,8-dihydroneopterin triphosphate biosynthesis in Clostridium kluyveri (strain NBRC 12016)

Class: Cofactor biosynthesis

Sub-pathway: 7,8-dihydroneopterin triphosphate from GTP
Step 1 of 1: GTP cyclohydrolase 1, gene folE (CKR_0866), UniProt B9E092, EC 3.5.4.16
  GTP + H2O = 7,8-dihydroneopterin 3'-triphosphate + formate + H(+) [RHEA:17473]
  Evidence for the pathway: by sequence model
